polyethylene terephthalate degradation

Organisms with evidence: Pseudideonella sakaiensis
Source: MetaCyc
The source copy stores no step order; order and directions below are inferred from shared metabolites.

Identifier: PWY-7794
Synonyms: PET degradation
Pathway class: Polymeric Compound Degradation
Expected taxonomic range: Bacteria

Steps:
1. polyethylene terephthalate + H2O => polyethylene terephthalate + 4-[(2-hydroxyethoxy)carbonyl]benzoate (EC 3.1.1.101; RXN-17825)
   enzyme: poly(ethylene terephthalate) hydrolase [Pseudideonella sakaiensis], encoded by ISF6_4831; located in extracellular space
2. 4-[(2-hydroxyethoxy)carbonyl]benzoate + H2O => terephthalate + ethylene glycol + H+ (EC 3.1.1.102; RXN-17826)
   enzyme: mono(ethylene terephthalate) hydrolase [Pseudideonella sakaiensis], encoded by ISF6_0224

Genes (2): ISF6_4831, ISF6_0224
